Pathway figure: Cartoons of protein C activation and APC signaling in the membrane lipid-rafts of endothelial cells
Paper: Protease-activated Receptor Signaling by Coagulation Proteases in Endothelial Cells. Alireza R. Rezaie. Thromb Haemost. ;112(5):876-882. PMC4218909, F1
Possible Homo sapiens genes, matched automatically to the figure's text: RAC1, APC, PC
Possible Mus musculus genes, matched automatically to the figure's text: tm, Par1, Rac1, Apc, pc

Caption: Cartoons of protein C activation and APC signaling in the membrane lipid-rafts of endothelial cells. Thrombin binds to thrombomodulin and activates the EPCR-bound protein C zymogen to APC in the membrane lipid-rafts of endothelial cells. APC, remained associated with EPCR, activates PAR1 through the cleavage of Arg-41 and/or Arg-46 on the extracellular domain of the receptor. The activation of PAR1 by APC results in a conformational change on the C-terminal intracellular loop of the receptor, thereby mediating its phosphorylation by a member of G protein coupled receptor kinases (GRK). The phosphorylated receptor recruits β-arrestin2, thereby preventing the interaction of the receptor with α subunit of one of the heterotrimeric G proteins and transmitting the intracellular message via β-arrestin2 biased signaling mechanism. This mode of activation of PAR1 by APC results in the activation of the PI-3K/Akt survival pathway, transactivation of the Gi protein coupled receptor, S1P1 and activation of Rac1 GTPase. These signaling events lead to improvement in the barrier permeability function and inhibition of the NF-κB pathway in endothelial cells.
